COX5B
Type: protein
Organism: Homo sapiens
Identifier: P10606
Protein name: Cytochrome c oxidase subunit 5B, mitochondrial

Curated causal relations that act on it:
- PPARGC1A (Peroxisome proliferator-activated receptor gamma coactivator 1-alpha) increases the expression of COX5B by transcriptional regulation (indirect).
  Evidence (PMID 23021218; Mus musculus, adipocyte): PGC1a is known to drive the expression of many genes involved in mitochondrial oxidative phosphorylation, including cytochrome c (CytC) and the cyto- chrome C oxidative (COX) subunits (CoxIII, Cox4il, Cox5b, Cox7a, and Cox8b).